EC 4.2.3.178: stellata-2,6,19-triene synthase (BRENDA)
MetaCyc pathways: stellatic acid biosynthesis

Protein in Aspergillus stellatus: studied in [Matsuda 2015]
Natural substrates and products in Aspergillus stellatus: (2E,6E,10E,14E)-geranylfarnesyl diphosphate -> stellata-2,6,19-triene + diphosphate [Matsuda 2015]
Metals and ions in Aspergillus stellatus: Mg2+ (the DDXXD motif for binding a trinuclear Mg2+ cluster is conserved in both the N-terminal terpene cyclase and C-terminal prenyl tranferase domains as 92DDVTD96 and 473DDVED477, respectively. Assay in presence of Mg2+) [Matsuda 2015]
Function in Aspergillus stellatus: physiological function (the enzyme synthesizes the C25 linear substrate (2E,6E,10E,14E)-geranylfarnesyl diphosphate from dimethylallyl diphosphate and 4 molecules of isopentenyl dipohosphate and also cyclizes (2E,6E,10E,14E)-geranylfarnesyl diphosphate into stellata-2,6,19-triene, which is further transformed into stellatic acid by a cytochrome P450 monooxygenase encoded by the gene adjacent to the sesterterpene synthase gene) [Matsuda 2015]
Cloning in Aspergillus stellatus: expression in Aspergillus oryzae and Escherichia coli [Matsuda 2015]
Names used in Aspergillus stellatus: sesterterpene synthase [Matsuda 2015]

References:
[Matsuda 2015] Matsuda, Y.; Mitsuhashi, T.; Quan, Z.; Abe, I. Molecular basis for stellatic acid biosynthesis a genome mining approach for discovery of sesterterpene synthases (2015), Org. Lett., 17, 4644-4647 .